Compound: gamma-Linolenoyl-[glycerolipid]
KEGG compound C22563
Also called: (6Z,9Z,12Z)-Octadeca-6,9,12-trienoyl-[glycerolipid]

## Reactions
Linoleoyl-[glycerolipid] + 2 Ferrocytochrome b5 + Oxygen + 2 H+ <=> gamma-Linolenoyl-[glycerolipid] + 2 Ferricytochrome b5 + 2 H2O (R13059, EC 1.14.19.47)
